EC 2.4.99.28: peptidoglycan glycosyltransferase

Other names: peptidoglycan TGase; peptidoglycan transglycosylase; PG-II
Class: Transferases (EC 2.-.-.-) > Glycosyltransferases (EC 2.4.-.-) > Transferring other glycosyl groups (EC 2.4.99.-)
Reaction catalysed:
- [GlcNAc-(1->4)-Mur2Ac(oyl-L-Ala-gamma-D-Glu-L-Lys-D-Ala-D-Ala)](n)-di-trans,octa-cis-undecaprenyl diphosphate + beta-D-GlcNAc-(1->4)-Mur2Ac(oyl-L-Ala-gamma-D-Glu-L-Lys-D-Ala-D-Ala)-di-trans,octa-cis-undecaprenyl diphosphate = [GlcNAc-(1->4)-Mur2Ac(oyl-L-Ala-gamma-D-Glu-L-Lys-D-Ala-D-Ala)](n+1)-di-trans,octa-cis-undecaprenyl diphosphate + di-trans,octa-cis-undecaprenyl diphosphate + H(+)
Rhea reactions: [GlcNAc-(1->4)-Mur2Ac(oyl-L-Ala-gamma-D-Glu-L-Lys-D-Ala-D-Ala)](n)-di-trans,octa-cis-undecaprenyl diphosphate + beta-D-GlcNAc-(1->4)-Mur2Ac(oyl-L-Ala-gamma-D-Glu-L-Lys-D-Ala-D-Ala)-di-trans,octa-cis-undecaprenyl diphosphate = [GlcNAc-(1->4)-Mur2Ac(oyl-L-Ala-gamma-D-Glu-L-Lys-D-Ala-D-Ala)](n+1)-di-trans,octa-cis-undecaprenyl diphosphate + di-trans,octa-cis-undecaprenyl diphosphate + H(+) (RHEA:23708)
Comments:
- The enzyme also works when the lysine residue is replaced by meso-2,6-diaminoheptanedioate (meso-2,6-diaminopimelate, A2pm) combined with adjacent residues through its L-center, as it is in Gram-negative and some Gram-positive organisms.
- The undecaprenol involved is ditrans,octacis-undecaprenol.
- Involved in the synthesis of cell-wall peptidoglycan.
- Formerly EC 2.4.1.129.
Pathways recorded on its proteins:
- Cell wall biogenesis; peptidoglycan biosynthesis (320)

Swiss-Prot proteins (323 in 275 organisms):
- Acinetobacter baumannii (strain AB0057): mtgA (B7I8R1)
- Acinetobacter baumannii (strain AB307-0294): mtgA (B7GXW9)
- Acinetobacter baumannii (strain ACICU): mtgA (B2HVP6)
- Acinetobacter baumannii (strain ATCC 17978 / DSM 105126 / CIP 53.77 / LMG 1025 / NCDC KC755 / 5377): mtgA (A3M3C7)
- Acinetobacter baumannii (strain AYE): mtgA (B0V9M4)
- Acinetobacter baumannii (strain SDF): mtgA (B0VSQ2)
- Acinetobacter baylyi (strain ATCC 33305 / BD413 / ADP1): ftsW (Q6FFC1), mtgA (O24849)
- Aeromonas hydrophila subsp. hydrophila (strain ATCC 7966 / DSM 30187 / BCRC 13018 / CCUG 14551 / JCM 1027 / KCTC 2358 / NCIMB 9240 / NCTC 8049): mtgA (A0KK53)
- Aeromonas salmonicida (strain A449): ftsW (A4SI55)
- Agrobacterium fabrum (strain C58 / ATCC 33970) (Agrobacterium tumefaciens (strain C58)): mtgA (Q8UBX8)
- Alcanivorax borkumensis (strain ATCC 700651 / DSM 11573 / NCIMB 13689 / SK2): ftsW (Q0VS03), mtgA (Q0VLR6)
- Aliivibrio salmonicida (strain LFI1238) (Vibrio salmonicida (strain LFI1238)): ftsW (B6ELH6)
- Alkalilimnicola ehrlichii (strain ATCC BAA-1101 / DSM 17681 / MLHE-1): ftsW (Q0A6K1)
- Allochromatium vinosum (strain ATCC 17899 / DSM 180 / NBRC 103801 / NCIMB 10441 / D) (Chromatium vinosum): ftsW (D3RVH4)
- Alteromonas naphthalenivorans: ftsW (F5ZBR5)
- Aquifex aeolicus (strain VF5): mrcA (O66874)
- Aromatoleum aromaticum (strain DSM 19018 / LMG 30748 / EbN1) (Azoarcus sp. (strain EbN1)): ftsW (Q5P6Z5), mtgA (Q5P6J8)
- Azoarcus olearius: mtgA (A1K3B8)
- Bacillus subtilis (strain 168): ftsW (O07639), ponA (P39793), pbpD (P40750), pbpF (P38050), pbpG (P70997), rodA (P39604)
- Bacteroides fragilis (strain ATCC 25285 / DSM 2151 / CCUG 4856 / JCM 11019 / LMG 10263 / NCTC 9343 / Onslow / VPI 2553 / EN-2): mtgA (Q3V7G2)
- Bacteroides fragilis (strain YCH46): mtgA (Q3V815)
- Bacteroides thetaiotaomicron (strain ATCC 29148 / DSM 2079 / JCM 5827 / CCUG 10774 / NCTC 10582 / VPI-5482 / E50): mtgA (Q8A8H2)
- Bdellovibrio bacteriovorus (strain ATCC 15356 / DSM 50701 / NCIMB 9529 / HD100): mtgA (Q3V7R3)
- Blochmanniella pennsylvanica (strain BPEN): ftsW (Q493Q2)
- Bordetella avium (strain 197N): mtgA (Q2KUU2)
- Bordetella bronchiseptica (strain ATCC BAA-588 / NCTC 13252 / RB50) (Alcaligenes bronchisepticus): mtgA (Q7WF82)
- Bordetella parapertussis (strain 12822 / ATCC BAA-587 / NCTC 13253): mtgA (Q7W3V2)
- Bordetella pertussis (strain Tohama I / ATCC BAA-589 / NCTC 13251): mtgA (Q7W039)
- Borreliella burgdorferi (strain ATCC 35210 / DSM 4680 / CIP 102532 / B31) (Borrelia burgdorferi): ftsW (Q44775)
- Bradyrhizobium diazoefficiens (strain JCM 10833 / BCRC 13528 / IAM 13628 / NBRC 14792 / USDA 110): mtgA (Q89VU8)
- Brucella melitensis biotype 1 (strain ATCC 23456 / CCUG 17765 / NCTC 10094 / 16M): mtgA (Q8YJ15)
- Brucella suis biovar 1 (strain 1330): mtgA (Q8FYT4)
- Buchnera aphidicola subsp. Acyrthosiphon pisum (strain APS) (Acyrthosiphon pisum symbiotic bacterium): ftsW (P57312), mrcB (P57296)
- Buchnera aphidicola subsp. Baizongia pistaciae (strain Bp): ftsW (Q89AQ3), mrcB (Q89AR2)
- Buchnera aphidicola subsp. Schizaphis graminum (strain Sg): ftsW (Q8K9T3)
- Burkholderia ambifaria (strain ATCC BAA-244 / DSM 16087 / CCUG 44356 / LMG 19182 / AMMD) (Burkholderia cepacia (strain AMMD)): mtgA (Q0BIE9)
- Burkholderia ambifaria (strain MC40-6): mtgA (B1YSX5)
- Burkholderia cenocepacia (strain HI2424): mtgA (A0K4E0)
- Burkholderia lata (strain ATCC 17760 / DSM 23089 / LMG 22485 / NCIMB 9086 / R18194 / 383): mtgA (Q39JR9)
- Burkholderia mallei (strain ATCC 23344): mtgA (Q3V7M0)
- Burkholderia multivorans (strain ATCC 17616 / 249): mtgA (A9AI31)
- Burkholderia orbicola (strain AU 1054): mtgA (Q1BZB0)
- Burkholderia orbicola (strain MC0-3): mtgA (B1JVD0)
- Burkholderia pseudomallei (strain K96243): mtgA (Q63QP9)
- Burkholderia thailandensis (strain ATCC 700388 / DSM 13276 / CCUG 48851 / CIP 106301 / E264): ftsW (Q2SZI4), mtgA (Q2SZD0)
- Burkholderia vietnamiensis (strain G4 / LMG 22486) (Burkholderia cepacia (strain R1808)): mtgA (A4JBE7)
- Caulobacter vibrioides (strain ATCC 19089 / CIP 103742 / CB 15) (Caulobacter crescentus): mtgA (Q9ABA6)
- Caulobacter vibrioides (strain NA1000 / CB15N) (Caulobacter crescentus): ftsW (B8H092), mtgA (B8GYX9)
- Cellvibrio japonicus (strain Ueda107) (Pseudomonas fluorescens subsp. cellulosa): ftsW (B3PCM1)
- Chelativorans sp. (strain BNC1): mtgA (Q11CS6)
- Chromobacterium violaceum (strain ATCC 12472 / DSM 30191 / JCM 1249 / CCUG 213 / NBRC 12614 / NCIMB 9131 / NCTC 9757 / MK): mtgA (Q7NS41)
- Chromohalobacter israelensis (strain ATCC BAA-138 / DSM 3043 / CIP 106854 / NCIMB 13768 / 1H11) (Chromohalobacter salexigens): mtgA (Q1QYT5)
- Citrobacter koseri (strain ATCC BAA-895 / CDC 4225-83 / SGSC4696): mtgA (A8AQ99)
- Clostridium acetobutylicum (strain ATCC 824 / DSM 792 / JCM 1419 / IAM 19013 / LMG 5710 / NBRC 13948 / NRRL B-527 / VKM B-1787 / 2291 / W): pbpA (Q97GR5)
- Clostridium botulinum (strain ATCC 19397 / Type A): pbpA (A7FY32)
- Clostridium botulinum (strain Hall / ATCC 3502 / NCTC 13319 / Type A): pbpA (A5I6G4)
- Clostridium botulinum (strain Langeland / NCTC 10281 / Type F): pbpA (A7GHV1)
- Clostridium novyi (strain NT): pbpA (A0PZT1)
- Clostridium perfringens (strain 13 / Type A): pbpA (Q8XJ01)
- Clostridium perfringens (strain ATCC 13124 / DSM 756 / JCM 1290 / NCIMB 6125 / NCTC 8237 / Type A): pbpA (Q0TNZ8)
- Clostridium perfringens (strain SM101 / Type A): pbpA (Q0SRL7)
- Clostridium tetani (strain Massachusetts / E88): pbpA (Q891X1)
- Coxiella burnetii (strain RSA 493 / Nine Mile phase I): ftsW (Q9XCY0)
- Cronobacter sakazakii (strain ATCC BAA-894) (Enterobacter sakazakii): mtgA (A7MJD8)
- Cupriavidus metallidurans (strain ATCC 43123 / DSM 2839 / NBRC 102507 / CH34) (Ralstonia metallidurans): mtgA (Q1LIV1)
- Cupriavidus pinatubonensis (strain JMP 134 / LMG 1197) (Cupriavidus necator (strain JMP 134)): mtgA (Q46XB8)
- Cyanophora paradoxa: ftsW (P48280)
- Cytophaga hutchinsonii (strain ATCC 33406 / DSM 1761 / CIP 103989 / NBRC 15051 / NCIMB 9469 / D465): mtgA (Q11VI0)
- Dechloromonas aromatica (strain RCB): mtgA (Q478U7)
- Dichelobacter nodosus (strain VCS1703A): ftsW (A5EY04)
- Ectopseudomonas mendocina (strain ymp) (Pseudomonas mendocina): mtgA (A4Y001)
- Enterococcus hirae: ftsW (Q47866)
- Escherichia coli (strain 55989 / EAEC): mtgA (B7LHS1)
- Escherichia coli (strain ATCC 8739 / DSM 1576 / NBRC 3972 / NCIMB 8545 / WDCM 00012 / Crooks): mtgA (B1IQR5)
- Escherichia coli (strain K12 / DH10B): mtgA (B1XHI3)
- Escherichia coli (strain K12 / MC4100 / BW2952): mtgA (C4ZSU7)
- Escherichia coli (strain K12): ftsW (P0ABG4), mtgA (P46022), mrcA (P02918), mrcB (P02919), pbpC (P76577), mrdB (P0ABG7)
- Escherichia coli (strain SE11): mtgA (B6I1T1)
- Escherichia coli (strain SMS-3-5 / SECEC): mtgA (B1LGH4)
- Escherichia coli (strain UTI89 / UPEC): mtgA (Q1R6C6)
- Escherichia coli O127:H6 (strain E2348/69 / EPEC): mtgA (B7UJU8)
- Escherichia coli O139:H28 (strain E24377A / ETEC): mtgA (A7ZSA7)
- Escherichia coli O157:H7: ftsW (P0ABG6), mtgA (Q8X9I1), mrdB (P0ABG8)
- Escherichia coli O157:H7 (strain EC4115 / EHEC): mtgA (B5YSU1)
- Escherichia coli O17:K52:H18 (strain UMN026 / ExPEC): mtgA (B7NDJ2)
- Escherichia coli O1:K1 / APEC: mtgA (A1AGA9)
- Escherichia coli O45:K1 (strain S88 / ExPEC): mtgA (B7MBX7)
- Escherichia coli O6:H1 (strain CFT073 / ATCC 700928 / UPEC): ftsW (P0ABG5), mtgA (Q8FD68)
- Escherichia coli O6:K15:H31 (strain 536 / UPEC): mtgA (Q0TCQ1)
- Escherichia coli O7:K1 (strain IAI39 / ExPEC): mtgA (B7NKS5)
- Escherichia coli O8 (strain IAI1): mtgA (B7M0S6)
- Escherichia coli O81 (strain ED1a): mtgA (B7N364)
- Escherichia coli O9:H4 (strain HS): mtgA (A8A523)
- Francisella salina: ftsW (F8GAB4)
- Geobacter metallireducens (strain ATCC 53774 / DSM 7210 / GS-15): ftsW (Q39YM0)
- Geobacter sp. (strain M18): ftsW (E8WSG3)
- Geobacter sulfurreducens (strain ATCC 51573 / DSM 12127 / PCA): ftsW (Q748D5)
- Geobacter sulfurreducens (strain DL-1 / KN400): ftsW (D7AEL2)
- Haemophilus ducreyi (strain 35000HP / ATCC 700724): ftsW (Q7VP55)
- Haemophilus influenzae (strain ATCC 51907 / DSM 11121 / KW20 / Rd): ftsW (P45064), mtgA (P44890), mrcA (P31776), mrcB (P45345), mrdB (P44468)
- Haemophilus influenzae (strain PittEE): mtgA (A5UDP3)
- Hahella chejuensis (strain KCTC 2396): ftsW (Q2S9Z1)
- Halomonas elongata (strain ATCC 33173 / DSM 2581 / NBRC 15536 / NCIMB 2198 / 1H9): ftsW (E1V9L1)
- Halorhodospira halophila (strain DSM 244 / SL1) (Ectothiorhodospira halophila (strain DSM 244 / SL1)): ftsW (A1WYU4)
- Halothiobacillus neapolitanus (strain ATCC 23641 / DSM 15147 / CIP 104769 / NCIMB 8539 / c2) (Thiobacillus neapolitanus): ftsW (D0KXY3)
- Helicobacter pylori (strain ATCC 700392 / 26695) (Campylobacter pylori): ftsW (P56096), mrdB (P56098)
- Helicobacter pylori (strain J99 / ATCC 700824) (Campylobacter pylori J99): ftsW (Q9ZJ48), mrdB (Q9ZLA0)
- Herminiimonas arsenicoxydans: mtgA (A4G8N2)
- Hydrogenovibrio crunogenus (strain DSM 25203 / XCL-2) (Thiomicrospira crunogena): ftsW (Q31I60)
- Idiomarina loihiensis (strain ATCC BAA-735 / DSM 15497 / L2-TR): ftsW (Q5R0M2)
- Jannaschia sp. (strain CCS1): mtgA (Q28VR9)
- Janthinobacterium sp. (strain Marseille) (Minibacterium massiliensis): mtgA (A6T2A4)
- Klebsiella oxytoca: mtgA (Q48465)
- Lactococcus lactis subsp. cremoris (Streptococcus cremoris): ftsW (P27174)
- Lactococcus lactis subsp. lactis (strain IL1403) (Streptococcus lactis): ftsW (P58119)
- Laribacter hongkongensis (strain HLHK9): ftsW (C1D5L8), mtgA (C1D8R6)
- Legionella pneumophila subsp. pneumophila (strain Philadelphia 1 / ATCC 33152 / DSM 7513): ftsW (Q5ZSA4)
- Mannheimia succiniciproducens (strain KCTC 0769BP / MBEL55E): mtgA (Q65S86)
- Marinobacter nauticus (strain ATCC 700491 / DSM 11845 / VT8) (Marinobacter aquaeolei): ftsW (A1U3F9)
- Marinomonas mediterranea (strain ATCC 700492 / JCM 21426 / NBRC 103028 / MMB-1): ftsW (F2JVW9)
- Marinomonas sp. (strain MWYL1): mtgA (A6VRW7)
- Mesorhizobium japonicum (strain LMG 29417 / CECT 9101 / MAFF 303099) (Mesorhizobium loti (strain MAFF 303099)): mtgA (Q98FG8)
- Mesostigma viride (Green alga): ftsW (Q9MUM4)
- Methylobacillus flagellatus (strain ATCC 51484 / DSM 6875 / VKM B-1610 / KT): mtgA (Q1GYH8)
- Methylococcus capsulatus (strain ATCC 33009 / NCIMB 11132 / Bath): ftsW (Q604V6)
- Methylomonas methanica (strain DSM 25384 / MC09): ftsW (F9ZZQ0)
- Moranella endobia (strain PCIT): ftsW (F7XXN9)
- Mycobacterium bovis (strain ATCC BAA-935 / AF2122/97): ftsW (P63763), rodA (P63761)
- Mycobacterium leprae (strain TN): rodA (Q50186)
- Mycobacterium tuberculosis (strain ATCC 25618 / H37Rv): ftsW (P9WN97), ponA1 (P71707), ponA2 (I6YGX2), rodA (P9WN99)
- Mycobacterium tuberculosis (strain CDC 1551 / Oshkosh): ftsW (P9WN96), rodA (P9WN98)
- Mycolicibacterium smegmatis (strain ATCC 700084 / mc(2)155) (Mycobacterium smegmatis): ponA1 (A0R7G2), ponA2 (A0R5I3), ponA3 (A0R0H1)
- Neisseria cinerea: mrcA (O86088)
- Neisseria flavescens: mrcA (O87626)
- Neisseria gonorrhoeae: mtgA (Q51005), mrcA (O05131)
- Neisseria gonorrhoeae (strain ATCC 700825 / FA 1090): mtgA (Q5F6F6), mrcA (Q5FAC7)
- Neisseria gonorrhoeae (strain NCCP11945): ftsW (B4RQC6), mtgA (B4RJ59)
- Neisseria lactamica: mrcA (O87579)
- Neisseria meningitidis: mtgA (P69345)
- Neisseria meningitidis serogroup A / serotype 4A (strain DSM 15465 / Z2491): mtgA (P0A0Z3), mrcA (P0A0Z5)
- Neisseria meningitidis serogroup B (strain ATCC BAA-335 / MC58): mtgA (P0A0Z4), mrcA (P0A0Z6)
- Neisseria meningitidis serogroup C (strain 053442): mtgA (A9M2N3)
- Neisseria meningitidis serogroup C / serotype 2a (strain ATCC 700532 / DSM 15464 / FAM18): mtgA (A1KVS7)
- Nitrobacter hamburgensis (strain DSM 10229 / NCIMB 13809 / X14): mtgA (Q1QQI5)
- Nitrobacter winogradskyi (strain ATCC 25391 / DSM 10237 / CIP 104748 / NCIMB 11846 / Nb-255): mtgA (Q3SVC8)
- Nitrosococcus halophilus (strain Nc4): ftsW (D5BW25)
- Nitrosomonas europaea (strain ATCC 19718 / CIP 103999 / KCTC 2705 / NBRC 14298): ftsW (Q82VS4), mtgA (Q82U73)
- Nitrosomonas eutropha (strain DSM 101675 / C91 / Nm57): mtgA (Q0AIQ0)
- Nitrosomonas sp. (strain Is79A3): ftsW (F8GE40)
- Nitrosospira multiformis (strain ATCC 25196 / NCIMB 11849 / C 71): mtgA (Q2YBM4)
- Paraburkholderia phymatum (strain DSM 17167 / CIP 108236 / LMG 21445 / STM815) (Burkholderia phymatum): mtgA (B2JH09)
- Paraburkholderia phytofirmans (strain DSM 17436 / LMG 22146 / PsJN) (Burkholderia phytofirmans): mtgA (B2SYS3)
- Paraburkholderia xenovorans (strain LB400): mtgA (Q13U46)
- Pasteurella multocida (strain Pm70): ftsW (Q9CPA9), mtgA (Q9CNV0)
- Pectobacterium atrosepticum (strain SCRI 1043 / ATCC BAA-672) (Erwinia carotovora subsp. atroseptica): mtgA (Q3V7N8)
- Pectobacterium carotovorum subsp. carotovorum (strain PC1): mtgA (C6DIR2)
- Photobacterium profundum (strain SS9): ftsW (Q6LMF5)
- Photorhabdus laumondii subsp. laumondii (strain DSM 15139 / CIP 105565 / TT01) (Photorhabdus luminescens subsp. laumondii): mtgA (Q7N087)
- Polynucleobacter necessarius subsp. necessarius (strain STIR1): ftsW (B1XT08)
- Pseudoalteromonas atlantica (strain T6c / ATCC BAA-1087): ftsW (Q15Q16)
- Pseudoalteromonas translucida (strain TAC 125): ftsW (Q3IG03)
- Pseudomonas aeruginosa (strain ATCC 15692 / DSM 22644 / CIP 104116 / JCM 14847 / LMG 12228 / 1C / PRS 101 / PAO1): mtgA (Q9I6B7), mrcA (Q07806)
- Pseudomonas entomophila (strain DSM 28517 / CCUG 61470 / CECT 7985 / L48): mtgA (Q1IGD6)
- Pseudomonas fluorescens (strain ATCC BAA-477 / NRRL B-23932 / Pf-5): mtgA (Q4K4C2)
- Pseudomonas fluorescens (strain Pf0-1): mtgA (Q3K584)
- Pseudomonas fluorescens (strain SBW25): ftsW (C3KCS9), mtgA (C3K3M0)
- Pseudomonas putida (strain ATCC 47054 / DSM 6125 / CFBP 8728 / NCIMB 11950 / KT2440): mtgA (Q88CS3)
- Pseudomonas putida (strain ATCC 700007 / DSM 6899 / JCM 31910 / BCRC 17059 / LMG 24140 / F1): mtgA (A5WAE0)
- Pseudomonas putida (strain GB-1): mtgA (B0KN61)
- Pseudomonas putida (strain W619): mtgA (B1J2G5)
- Pseudomonas savastanoi pv. phaseolicola (strain 1448A / Race 6) (Pseudomonas syringae pv. phaseolicola (strain 1448A / Race 6)): mtgA (Q48CL6)
- Pseudomonas syringae pv. syringae (strain B728a): mtgA (Q4ZM52)
- Pseudomonas syringae pv. tomato (strain ATCC BAA-871 / DC3000): mtgA (Q88AF9)
- Ralstonia nicotianae (strain ATCC BAA-1114 / GMI1000) (Ralstonia solanacearum): mtgA (Q8XVQ4)
- Rhizobium etli (strain ATCC 51251 / DSM 11541 / JCM 21823 / NBRC 15573 / CFN 42): mtgA (Q2K330)
- Rhizobium etli (strain CIAT 652): mtgA (B3PR74)
- Rhizobium johnstonii (strain DSM 114642 / LMG 32736 / 3841) (Rhizobium leguminosarum bv. viciae): mtgA (Q1MAC8)
- Rhizobium leguminosarum bv. trifolii (strain WSM2304): mtgA (B5ZU97)
- Rhizobium meliloti (strain 1021) (Ensifer meliloti) (Sinorhizobium meliloti): mtgA (Q92L23)
- Rhodopseudomonas palustris (strain ATCC BAA-98 / CGA009): mtgA (Q6NCE7)
- Rhodopseudomonas palustris (strain BisB5): mtgA (Q13ED9)
- Rhodopseudomonas palustris (strain HaA2): mtgA (Q2J2T4)
- Rhodopseudomonas palustris (strain TIE-1): mtgA (B3QBD2)
- Rhodospirillum centenum (strain ATCC 51521 / SW): mtgA (B6IWJ6)
- Rhodospirillum rubrum (strain ATCC 11170 / ATH 1.1.1 / DSM 467 / LMG 4362 / NCIMB 8255 / S1): mtgA (Q2RYG3)
- Rickettsia bellii (strain RML369-C): mrcA (Q1RKC5)
- Rickettsia conorii (strain ATCC VR-613 / Malish 7): mrcA (Q92G78)
- Rickettsia felis (strain ATCC VR-1525 / URRWXCal2) (Rickettsia azadi): mrcA (Q4UK08)
- Rickettsia prowazekii (strain Madrid E): mrcA (Q9ZCE9)
- Rickettsia typhi (strain ATCC VR-144 / Wilmington): mrcA (Q68VU2)
- Riesia pediculicola (strain USDA): ftsW (D4G8R2)
- Saccharophagus degradans (strain 2-40 / ATCC 43961 / DSM 17024): ftsW (Q21MH0)
- Salmonella agona (strain SL483): mtgA (B5F6X7)
- Salmonella arizonae (strain ATCC BAA-731 / CDC346-86 / RSK2980): mtgA (A9MNZ9)
- Salmonella choleraesuis (strain SC-B67): mtgA (Q57JE2)
- Salmonella dublin (strain CT_02021853): mtgA (B5FIQ6)
- Salmonella enteritidis PT4 (strain P125109): mtgA (B5R0J9)
- Salmonella gallinarum (strain 287/91 / NCTC 13346): mtgA (B5RES4)
- Salmonella heidelberg (strain SL476): mtgA (B4TJQ1)
- Salmonella newport (strain SL254): mtgA (B4T739)
- Salmonella paratyphi A (strain AKU_12601): mtgA (B5BGN2)
- Salmonella paratyphi A (strain ATCC 9150 / SARB42): mtgA (Q3V7K4)
- Salmonella paratyphi B (strain ATCC BAA-1250 / SPB7): mtgA (A9N776)
- Salmonella paratyphi C (strain RKS4594): mtgA (C0PZM1)
- Salmonella schwarzengrund (strain CVM19633): mtgA (B4TWH8)
- Salmonella typhi: mtgA (Q8Z3G0)
- Salmonella typhimurium (strain LT2 / SGSC1412 / ATCC 700720): mtgA (Q8ZLR7)
- Shewanella amazonensis (strain ATCC BAA-1098 / SB2B): mtgA (A1S3J2)
- Shewanella denitrificans (strain OS217 / ATCC BAA-1090 / DSM 15013): mtgA (Q12Q34)
- Shewanella frigidimarina (strain NCIMB 400): mtgA (Q07X68)
- Shewanella oneidensis (strain ATCC 700550 / JCM 31522 / CIP 106686 / LMG 19005 / NCIMB 14063 / MR-1): mtgA (Q8EB02)
- Shewanella sediminis (strain HAW-EB3): ftsW (A8FQ99)
- Shigella boydii serotype 4 (strain Sb227): mtgA (Q31W84)
- Shigella dysenteriae serotype 1 (strain Sd197): mtgA (Q32BC5)
- Shigella flexneri: mrdB (P0ABG9)
- Shigella sonnei (strain Ss046): mtgA (Q3YX33)
- Staphylococcus aureus (strain COL): mgt (Q5HEQ0)
- Staphylococcus aureus (strain JH1): mgt (A6U2X8)
- Staphylococcus aureus (strain JH9): mgt (A5IU40)
- Staphylococcus aureus (strain MRSA252): mgt (Q6GFI3)
- Staphylococcus aureus (strain MSSA476): mgt (Q6G860)
- Staphylococcus aureus (strain MW2): mgt (Q7A0I6)
- Staphylococcus aureus (strain Mu3 / ATCC 700698): mgt (A7X3Z2)
- Staphylococcus aureus (strain Mu50 / ATCC 700699): mgt (Q99T05)
- Staphylococcus aureus (strain N315): mgt (Q7A4S6)
- Staphylococcus aureus (strain NCTC 8325 / PS 47): mgt (Q93Q23)
- Staphylococcus aureus (strain Newman): mgt (A6QI56)
- Staphylococcus aureus (strain USA300 / TCH1516): mgt (A8YY46)
- Staphylococcus aureus (strain USA300): mgt (Q2FFM1)
- Staphylococcus aureus (strain bovine RF122 / ET3-1): mgt (Q2YU13)
- Staphylococcus epidermidis (strain ATCC 12228 / FDA PCI 1200): mgt (Q8CNQ3)
- Staphylococcus epidermidis (strain ATCC 35984 / DSM 28319 / BCRC 17069 / CCUG 31568 / BM 3577 / RP62A): mgt (Q5HN60)
- Staphylococcus haemolyticus (strain JCSC1435): mgt (Q4L7I0)
- Staphylococcus saprophyticus subsp. saprophyticus (strain ATCC 15305 / DSM 20229 / NCIMB 8711 / NCTC 7292 / S-41): mgt (Q49YR9)
- Streptococcus oralis: ponA (Q00573)
- Streptococcus pneumoniae (strain ATCC BAA-255 / R6): pbp2a (Q8DNB6), pbpA (Q8DR59)
- Streptococcus pneumoniae serotype 2 (strain D39 / NCTC 7466): pbp2a (A0A0H2ZMF9)
- Streptococcus pneumoniae serotype 4 (strain ATCC BAA-334 / TIGR4): ponA (Q04707)
- Stutzerimonas stutzeri (strain A1501) (Pseudomonas stutzeri): mtgA (A4VRK8)
- Synechocystis sp. (strain ATCC 27184 / PCC 6803 / Kazusa): ftsW (P74180)
- Taylorella equigenitalis (strain MCE9): ftsW (E8UEF9)
- Thioalkalivibrio sp. (strain K90mix): ftsW (D3SD93)
- Thioalkalivibrio sulfidiphilus (strain HL-EbGR7): ftsW (B8GMM8)
- Thiobacillus denitrificans (strain ATCC 25259 / T1): mtgA (Q3SFZ8)
- Thiomicrospira cyclica (strain DSM 14477 / JCM 11371 / ALM1) (Thioalkalimicrobium cyclicum): ftsW (F6D9Q8)
- Thiomonas intermedia (strain K12) (Thiobacillus intermedius): ftsW (D5X4H4)
- Tolumonas auensis (strain DSM 9187 / NBRC 110442 / TA 4): ftsW (C4LA24)
- Treponema pallidum (strain DSM 117211 / Nichols): rodA (O83514)
- Trichlorobacter lovleyi (strain ATCC BAA-1151 / DSM 17278 / SZ) (Geobacter lovleyi): ftsW (B3E3Y3)
- Variovorax paradoxus (strain EPS): ftsW (E6UUM7)
- Vibrio cholerae serotype O1 (strain ATCC 39315 / El Tor Inaba N16961): mrcA (Q9KNU5), mrcB (Q9KUC0)
- Vibrio parahaemolyticus serotype O3:K6 (strain RIMD 2210633): mtgA (Q87FR1)
- Vibrio vulnificus (strain YJ016): ftsW (Q7MNV2)
- Wigglesworthia glossinidia brevipalpis: ftsW (Q8D2Z5)
- Xanthomonas campestris pv. campestris (strain 8004): mtgA (Q4UXB0)
- Xanthomonas campestris pv. campestris (strain ATCC 33913 / DSM 3586 / NCPPB 528 / LMG 568 / P 25): mtgA (Q8P6V1)
- Xanthomonas campestris pv. campestris (strain B100): mtgA (B0RQA5)
- Xanthomonas citri pv. citri (strain 306): mtgA (Q8PI51)
- Xanthomonas euvesicatoria pv. vesicatoria (strain 85-10) (Xanthomonas campestris pv. vesicatoria): mtgA (Q3BQP8)
- Xanthomonas oryzae pv. oryzae (strain KACC10331 / KXO85): ftsW (Q5GW40), mtgA (Q5H1V9)
- Xanthomonas oryzae pv. oryzae (strain MAFF 311018): mtgA (Q2P4R3)
- Xylella fastidiosa (strain 9a5c): mtgA (Q9PCR3), mrcA (Q9PGD4)
- Xylella fastidiosa (strain M12): mtgA (B0U2V1)
- Xylella fastidiosa (strain M23): mtgA (B2I5D0)
- Xylella fastidiosa (strain Temecula1 / ATCC 700964): mtgA (Q87CI7), mrcA (Q87AW7)
- Yersinia enterocolitica serotype O:8 / biotype 1B (strain NCTC 13174 / 8081): mtgA (A1JR77)
- Yersinia pestis: mtgA (Q8ZB72)
- Yersinia pestis (strain Pestoides F): mtgA (A4THK0)
- Yersinia pestis bv. Antiqua (strain Angola): mtgA (A9R1R0)
- Yersinia pestis bv. Antiqua (strain Antiqua): mtgA (Q1C1G0)
- Yersinia pestis bv. Antiqua (strain Nepal516): mtgA (Q1CE18)
- Yersinia pseudotuberculosis serotype I (strain IP32953): mtgA (Q3V7N9)
- Yersinia pseudotuberculosis serotype IB (strain PB1/+): mtgA (B2K3Y6)
- Yersinia pseudotuberculosis serotype O:1b (strain IP 31758): mtgA (A7FDY6)
- Yersinia pseudotuberculosis serotype O:3 (strain YPIII): mtgA (B1JL77)
